Enzyme: alpha-D-ribose 1-methylphosphonate 5-triphosphate synthase
EC 2.7.8.37
Class: Transferases > Transferring phosphorus-containing groups > Transferases for other substituted phosphate groups
Systematic name: ATP:methylphosphonate 5-triphosphoribosyltransferase

[Reaction]
- ATP + methylphosphonate = alpha-D-ribose 1-methylphosphonate 5-triphosphate + adenine

[Reactions in KEGG]
- ATP + Methylphosphonate <=> alpha-D-Ribose 1-methylphosphonate 5-triphosphate + Adenine (R10185)

[Substrates]
- ATP; methylphosphonate

[Products]
- alpha-D-ribose 1-methylphosphonate 5-triphosphate; adenine

[Pathways]
- Phosphonate and phosphinate metabolism (map00440)
- Metabolic pathways (map01100)

[Comment]
- Isolated from the bacterium Escherichia coli.

[Orthologs]
- alpha-D-ribose 1-methylphosphonate 5-triphosphate synthase subunit PhnH (phnH, K06165): E. coli phnH
- alpha-D-ribose 1-methylphosphonate 5-triphosphate synthase subunit PhnI (phnI, K06164): E. coli phnI
- alpha-D-ribose 1-methylphosphonate 5-triphosphate synthase subunit PhnL (phnL, K05780): E. coli phnL
- alpha-D-ribose 1-methylphosphonate 5-triphosphate synthase subunit PhnG (phnG, K06166): E. coli phnG

[History]
- EC 2.7.8.37 created 2012

[References]
- Kamat SS et al. Intermediates in the transformation of phosphonates to phosphate by bacteria. Nature 480:570-3 (2011) PMID:22089136
